DUSP1: innate immunity interactions
Curated in InnateDB. Organism: Homo sapiens.

- CREBBP physically associates with DUSP1 promoter (physical association; DUSP1 DNA). chromatin immunoprecipitation assay, epithelial cell of lung, lung adenocarcinoma cell line, PMID 21060794
- EP300 physically associates with DUSP1 promoter (physical association; DUSP1 DNA). chromatin immunoprecipitation assay, epithelial cell of lung, lung adenocarcinoma cell line, PMID 21060794
- NR3C1 and EP300 physically associate with DUSP1 promoter (physical association; DUSP1 DNA). coimmunoprecipitation, epithelial cell of lung, lung adenocarcinoma cell line, PMID 21060794
- NR3C1 physically associates with DUSP1 promoter (physical association; DUSP1 DNA). chromatin immunoprecipitation assay, epithelial cell of lung, lung adenocarcinoma cell line, PMID 21060794
- NR3C1 physically associates with DUSP1 promoter (physical association; DUSP1 DNA). chromatin immunoprecipitation assay, monocyte, peripheral blood mononuclear cell, PMID 24418482